Organism: Homo sapiens

Receptors in cell-cell communication lists:
- CADM4 (Cell adhesion molecule 4): listed by Cellinker (via LIANA), NicheNet v2

Ligand: PRRG4
Protein name: Transmembrane gamma-carboxyglutamic acid protein 4